One subsystem of iJN1463, a genome-scale metabolic model of Pseudomonas putida KT2440: 14 reactions and 13 genes.

1. Cyclic pyranopterin monophosphate synthase, EC 4.1.99.18
   GTP + H2O → Cyclic pyranopterin monophosphate + Diphosphate  (cytosol)
   Genes: (PP_1969 and moaC) or (PP_2482 and moaC) or (moaA and moaC)

2. Molybdopterin synthase
   Cyclic pyranopterin monophosphate + Copper + 2 MoaD Protein with thiocarboxylate → 5 H+ + 2 MoaD Protein with carboxylate + Molybdopterin  (cytosol)
   Genes: moaD and moaE

3. Molybdopterin synthase sulfurylase
   ATP + H+ + MoaD Protein with carboxylate → MoaD Protein with bound AMP + Diphosphate  (cytosol)
   Genes: moeB

4. MoaD sulfuration (nadh, assumed)
   IscS with bound sulfur + MoaD Protein with bound AMP + Nicotinamide adenine dinucleotide - reduced → AMP + IscS sulfur acceptor protein + MoaD Protein with thiocarboxylate + Nicotinamide adenine dinucleotide  (cytosol)
   Genes: (iscS-I or iscS-II) and moaD

5. Molybdopterin adenylyltransferase, EC 2.7.7.75
   ATP + H+ + Molybdopterin → Adenylated molybdopterin + Diphosphate  (cytosol)
   Genes: moaB-I or moaB-II

6. Molybdenum cofactor synthase
   2 H+ + Molybdate + Adenylated molybdopterin → AMP + Copper + H2O + Molybdenum cofactor  (cytosol)
   Genes: moeA

7. Molybdopterin guanine dinucleotide synthase
   GTP + H+ + Molybdenum cofactor → Molybdopterin guanine dinucleotide + Diphosphate  (cytosol)
   Genes: mobA

8. Bis-molybdenum cofactor synthase
   Molybdenum cofactor + Adenylated molybdopterin → AMP + Bis-molybdenum cofactor + Copper  (cytosol)
   Genes: moeA

9. Bis-molybdopterin guanine dinucleotide synthase (single GDP)
   Bis-molybdenum cofactor + GTP + H+ → Bis-molybdopterin mono-guanine dinucleotide + Diphosphate  (cytosol)
   Genes: mobA

10. Bis-molybdopterin guanine dinucleotide synthase
   Bis-molybdopterin mono-guanine dinucleotide + GTP + H+ → Bis-molybdopterin guanine dinucleotide + Diphosphate  (cytosol)
   Genes: mobA

11. Tungsten pterin cofactor synthase
   2 H+ + Adenylated molybdopterin + Tungstate → AMP + Copper + H2O + Tungsten binding cofactor  (cytosol)
   Genes: moeA

12. Tungsten bispterin cofactor synthase
   Adenylated molybdopterin + Tungsten binding cofactor → AMP + Tungsten bispterin cofactor + Copper  (cytosol)
   Genes: moeA

13. Tungsten bispterin guanine dinucleotide synthase (single GDP)
   Tungsten bispterin cofactor + GTP + H+ → Tungsten bispterin cofactor mono-guanine dinucleotide + Diphosphate  (cytosol)
   Genes: mobA

14. Tungsten bispterin guanine dinucleotide synthase
   Tungsten bispterin cofactor mono-guanine dinucleotide + GTP + H+ → Tungsten bispterin cofactor guanine dinucleotide + Diphosphate  (cytosol)
   Genes: mobA

Subsystem: Cofactor and Prosthetic Group Biosynthesis, Molybdopterin Biosynthesis